Npas3: innate immunity interactions
Curated in InnateDB. Organism: Mus musculus.

Npas3 interacts with Tal1 (physical association; Npas3 dna). chromatin immunoprecipitation assay, hematopoietic progenitor cell, hematopoietic cell line, PMID 19346495